Pathway: coenzyme A biosynthesis
Organism: Bacillus thuringiensis subsp. konkukian (strain 97-27)

Class: Cofactor biosynthesis

Sub-pathway: CoA from (R)-pantothenate
Step 1 of 5: Type II pantothenate kinase, gene coaW (BT9727_2652), UniProt Q6HHK0, EC 2.7.1.33
  (R)-pantothenate + ATP = (R)-4'-phosphopantothenate + ADP + H(+) [RHEA:16373]
  Location: Cytoplasm
  Evidence for the pathway: by sequence model
Step 1 of 5: Type III pantothenate kinase, gene coaX (BT9727_0061), UniProt Q6HPV1, EC 2.7.1.33
  (R)-pantothenate + ATP = (R)-4'-phosphopantothenate + ADP + H(+) [RHEA:16373]
  Cofactors: NH4(+), K(+)
  Location: Cytoplasm
  Function: Catalyzes the phosphorylation of pantothenate (Pan), the first step in CoA biosynthesis.
  Evidence for the pathway: by sequence model
Step 4 of 5: Phosphopantetheine adenylyltransferase, gene coaD (BT9727_3671), UniProt Q6HEN5, EC 2.7.7.3
  (R)-4'-phosphopantetheine + ATP + H(+) = 3'-dephospho-CoA + diphosphate [RHEA:19801]
  Cofactors: Mg(2+)
  Location: Cytoplasm
  Function: Reversibly transfers an adenylyl group from ATP to 4'-phosphopantetheine, yielding dephospho-CoA (dPCoA) and pyrophosphate.
  Evidence for the pathway: by sequence model
Step 5 of 5: Dephospho-CoA kinase, gene coaE (BT9727_4314), UniProt Q6HCU7, EC 2.7.1.24
  3'-dephospho-CoA + ATP = ADP + CoA + H(+) [RHEA:18245]
  Location: Cytoplasm
  Evidence for the pathway: by sequence model
